MPZ (myelin protein zero)
Signalling relations curated in SPIKE. Organism: Homo sapiens.

Upstream: SOX10 activates (+) MPZ by transcription regulation [Peirano 2000, PMID 10757804] [LeBlanc 2007, PMID 17325040]
Interacts with: PINX1 (Y2H) [PMID 16169070]; PMP22 (IP) [PMID 16189514]